xylAB
Escherichia coli K-12 MG1655, RegulonDB 14.5

Location: 3727917-3730765, reverse strand
Promoter sequences: the transcription start is the capital letter

Genes in order:
1. xylA (b3565): xylose isomerase
2. xylZ (b4834): small RNA XylZ
3. xylB (b3564): xylulokinase

Transcription units:
- xylA, xylZ, xylB, from promoter xylAp, start -42 from xylA, sequence tcaatagcagtgtgaaataacataattgagcaactgaaagggagtgcccaatattacgacAtcatccatcacccgcggcat; activated by CRP-cyclic-AMP, XylR-α-D-xylopyranose; repressed by AraC-α-L-arabinopyranose. Weak evidence, PMID 9371449, 6330500, 8581399.
